Organism: Homo sapiens
Source: CollecTRI2
Regulator class: candidate transcription cofactor
Content: signed links from curated resources and from text mining of abstracts (ExTRI2); counts in brackets are statements of an increase or a decrease

Activated targets (7):
- CCNB1 (cyclin B1): ExTRI2; PMID 23475131
- CDK1 (cyclin dependent kinase 1): ExTRI2; PMID 23475131
- GREB1 (growth regulating estrogen receptor binding 1): ExTRI2; PMID 32850854
- IGFBP1 (insulin like growth factor binding protein 1): ExTRI2; PMID 32850854
- KMT5A (lysine methyltransferase 5A): ExTRI2; PMID 23475131
- PRL (prolactin): ExTRI2; PMID 32850854
- WNT4 (Wnt family member 4): ExTRI2; PMID 32850854

Repressed targets (1):
- CHEK1 (checkpoint kinase 1): ExTRI2; PMID 23475131

Targets with no sign in the literature, given a positive sign by the database's default rules (1):
- FOXO3 (forkhead box O3): ExTRI2; PMID 37523546

Regulator: MBTD1 (mbt domain containing 1)
